ATP-dependent RNA helicase DDX42
KEGG ortholog K12835
Symbol: DDX42, SF3B125
EC: 5.6.2.7

Pathways:
* Spliceosome (map03040)

Functional classification:
* KEGG Orthology (KO) > Brite Hierarchies > Protein families: genetic information processing > Spliceosome
* Enzymes > 5. Isomerases > 5.6  Isomerases altering macromolecular conformation > 5.6.2  Enzymes altering nucleic acid conformation > 5.6.2.7  DEAD-box RNA helicase
* Spliceosome > Complex A > U2 snRNP components > U2 snRNP specific factors
* Spliceosome > Complex B > U2 snRNP components > U2 snRNP specific factors
* Spliceosome > Complex C > U2 snRNP components > U2 SnRNP specific factors

Genes in model organisms:
* Homo sapiens (human): DDX42
* Mus musculus (house mouse): Ddx42
* Drosophila melanogaster (fruit fly): CG6418
* Caenorhabditis elegans (nematode): C46F11.4
* Arabidopsis thaliana (thale cress): AT2G47330
* Rattus norvegicus (rat): Ddx42
* Danio rerio (zebrafish): ddx42
* Oryza sativa japonica (Japanese rice): 4332617

Cross-references:
* GO: 0003724

References:
* Uhlmann-Schiffler H et al. The DEAD box protein Ddx42p modulates the function of ASPP2, a stimulator of apoptosis. Oncogene 28:2065-73 (2009) doi:10.1038/onc.2009.75
